EC 3.2.2.22: rRNA N-glycosylase (BRENDA) (part 1 of 11)
Reaction: hydrolysis of the N-glycosylic bond at A-4324 in 28S rRNA from rat ribosomes
Class: Hydrolases > Glycosylases > Hydrolysing N-glycosyl compounds
Synonyms: (ribosome-inactivating protein)-like protein, abelesculin, ABRaA, abrin, abrin-a A chain, Abrus precatorius agglutinin, Agglutinin, alpha-MC, alpha-momorcharin, alpha-pisavin, aralin, B-32, balsamin, BBAP1, beta-momorcharin, beta-pisavin, Bougainvillea xbuttiana antiviral protein 1, bouganin, camphorin, CAP30, cinnamomin, Cochinin B, cytotoxic ribosome-inactivating lectin, depurinating rRNA N-glycosidase, dianthin 30, dianthin 32, diphtheria toxin, ebulin b, ebulitin alpha, ebulitin beta, ebulitin gamma, gelonin, gysophilin, hispin, IRAb, IRIP, Iris agglutinin b, Iris ribosome-inactivating protein, JIP60, karasurin-A, KML, lamjapin, luffaculin I, luffin P1, lychnin, MAP, marmorin, ME1, Mirabilis antiviral protein, mistletoe lectin I, mistletoe lectin II, mistletoe lectin III, ML-I, MLI, MLII, MLIII, MOD, modeccin, momorcochin, momorcochin-S, momordin, momordin I, momordin II, momorgrosvin, More, N-glycosidase, n-TCS, neo-trichosanthin, nigrin b, nigritin f1, nigritin f2, PAG, PAGase, PAP, PAP-I, PAP-II, PAP-III, PAP-R, PAP-S, PD-L, PD-L1, PD-L4, pepocin, PGase, pokeweed anti-viral protein, pokeweed antiviral protein, polynucleotide:adenosine glycosidase, polynucleotide:adenosine glycosidase activity, polynucleotide:adenosine glycosylase, porrectin, RA, RCA-II, ribosomal inactivating protein, ribosomal ribonucleate N-glycosidase, ribosome inactivating protein, ribosome-inactivating protein, ribosome-inactivating protein 3, ribosome-inactivating protein type II, ribosome-inactivating proteins, ribosome-inactivating type II protein, ribosome-specific N-glycosidase, ricin, ricin A, ricin A chain, ricin A-chain, ricin toxin A-chain, ricin-A-chain, ricin-like protein, Ricinus communis agglutinin, Ricinus communis agglutinin II, RIP, RIP-1, RIP1, RIP2, RIPII, riproximin, RLP1, RLP2, RLP3, RLP4, RLP5, RLP6, RNA N-glycosidase, RNA-NGA, RNA-specific N-glycosidase, Rpx, rRNA N-glycosidase, RTA, Sambucus nigra agglutinin, Sambucus nigra agglutinin I, SAP, saporin, saporin 6, saporin S-6, saporin S6, saporin-6, saporin-L1, saporin-S6, saporins, SBA, SCO7092, Shiga toxin, Shiga toxin 1, Shiga toxin 1 subunit A, Shiga toxin 2, Shiga toxin 2 subunit A, Shiga toxin type 1, Shiga toxin type 2, Shiga toxin-1, shiga-like toxin, shiga-like toxin I, sieboldin-b, single-chain ribosome-inactivating protein, SLT-I, SLT-II, SLT-IIv, SNA, SNA-I, SNA-V, SnaI, SNAIf, SNAV, SNLRP, SoRIP1, SoRIP2, stenodactylin, Stx, Stx type 1, Stx-1, Stx1, Stx1A, Stx2, Stx2A, Stx2dact, StxB, TCS, trichoanguin, trichomaglin, trichosanthin, Trichosanthrip, trichosnathin, TRIP, tritin-L, tritin-S, TYchi, type 1 ribosome inactivating protein, type 1 ribosome-inactivating protein, type 1 RIP, type 2 ribosome inactivating protein, type 2 ribosome-inactivating protein, type 2 RIP, type 2RIP, type 3 RIP, type I ribosome inactivating protein, type I ribosome-inactivating protein, type I RIP, type II ribosome inactivating protein, type II ribosome-inactivating protein, type II RIP, type III ribosome-inactivating protein, type III RIP, type-1 ribosome-inactivating protein, type-1 RIP, type-2 ribosome-inactivating protein, type-2 RIP, VAA-I, viscinum, Viscum album agglutinin I, viscumin, volkensin
BRENDA pathways: purine metabolism
KEGG pathways: Purine metabolism
MetaCyc pathways: adenine and adenosine salvage II

Protein in Ricinus communis: castor bean [Xu 2000, Endo 1988a, Endo 1988b, Peumans 2001, Zhang 2001, Honjo 2002, Keener 2008]; studied in [Wang 2006a, Amukele 2004, Roday 2004, Amukele 2005, Yamasaki 2004, Sestili 2005, Marsden 2004a, Zhang 2005, Wang 2006b, Stirpe 2004, Marsden 2004b, Wang 2007a, Lubelli 2006, Haes 2006, Mei 2006, Becher 2007, Liu 2006, Hartley 2007, Olson 2008, Anderson 2007, Wang 2007b, Jandhyala 2008, Pratt 2007, Mantis 2006, Li 2007]; studied in [Rathore 2008, Bharadwaj 2006, Jackson 2006, Sturm 2007, Lindsey 2007, Dawson 2006, Jolliffe 2006, Parikh 2008, Fulton 2007, Mouser 2007, Slominska-Wojewodzka 2006, Gonzalez 2006, Chakravartula 2008, Gaigalas 2007, Vitetta 2006, Korennykh 2007, Sha 2008, Grimmer 2006, Utskarpen 2006, Carra 2007b, Choi 2006, Chiou 2008, Brinkworth 2009, Roday 2008, Mayerhofer 2009]; studied in [Melchior 2010, Sturm 2009a, Tan 2009, Arfilli 2010, Horrix 2011, Giansanti 2010, Pruet 2011, Au 2014, O'Hara 2013, May 2012, Schieltz 2015, Barbier 2012]; P02879 [Hartley 2004, Roday 2007, Li 2009a, Ho 2009, Wahome 2010, Dai 2011, Rasooly 2012, Rudolph 2014]; isoforms agglutinin, ricin [Keener 2006]; P02879 (ricin B chain) [Ganguly 2006, Ganguly 2007]; P02879 (ricin A chain) [Carra 2007a]; P02879 (ricin precursor) [Tang 2006]; P02879 (castor) [Bai 2009]; seven full-length ricin family member ricin-A-chain, RTA, and ricin-like proteins RLP1-6 [Leshin 2010]
Reaction and mechanism in Ricinus communis: A4324 in 28S rRNA + H2O = deadenylated 28S rRNA + adenine (catalytic mechanism) [Amukele 2004, Hartley 2004, Stirpe 2004]; A4324 in 28S rRNA + H2O = deadenylated 28S rRNA + adenine (active site structure and catalytic mechanism, residue R213 is important for catalysis) [Marsden 2004a]
Natural substrates and products in Ricinus communis: rRNA + H2O -> ? [Xu 2000, Endo 1988a, Endo 1988b, Zhang 2001, Honjo 2002, Au 2014, O'Hara 2013, May 2012, Rasooly 2012, Rudolph 2014, Schieltz 2015, Barbier 2012]; rRNA + H2O -> ? (believed to protect the seeds they inhabit against plant-eating organisms like phytophagous invertebrates and herbivorous animals) [Peumans 2001]; the cytotoxic enzyme inhibits protein synthesis of the targeted BA/F3beta cells, the cytotoxicity is high compared to cinnamomin of Cinnamomum camphora due to the high affinity of the B-chain subunit for the cell surface ligands [Wang 2006a]; ricin or the catalytic A-chain are highly cytotoxic [Amukele 2005]; the enzyme induces cytokinins, e.g. interleukin-8, the cytotoxic enzyme inhibits protein synthesis by inactivation of ribosomes in target cells, e.g. Caco-2 and Vero cells, the enzyme targets the cell surface of the target cell followed by endocytosis and transport to the endoplasmic reticulum where the active part is set free and translocated to the cytosol dependent on several factors, in the cytosol the toxin attacks its target [Yamasaki 2004]; ricin biosynthesis, overview, ricin acts also on the endogenous ribosomes and is thus localized in vacuoles in seeds, the enzyme binds specifically to terminal Gal and GalNAc of target cell surface components, target cells are mammalian cells, the toxin enters by binding to the target cell surface followed by endocytosis and retrograde transport via the Golgi apparatus to the endoplasmic reticulum where the active part is set free and membrane translocated to the cytosol dependent on several factors, in the cytosol the toxin attacks the rRNA via interaction with the sarcin-ricin domain of the large ribosome, inhibiting the ribosomes, and leading to apoptosis, different mechanism of endocytosis are possible, detailed overview [Hartley 2004]; the enzyme is a cytotoxin inhibiting protein synthesis and DNA lesions repair in human cells and causing apoptosis, in addition, the enzyme causes DNA lesions in human umbilical vein endothelial cells, overview [Sestili 2005]; large rRNA + H2O -> ? (the enzyme highly inhibits protein synthesis by ribosome inactivation via depurination of rRNA at a specific site) [Stirpe 2004]; the enzyme inhibits protein synthesis of the targeted cells and is highly cytotoxic and causes apoptosis, high doses of ricin are lethal e.g. in rats, ricin enters the targeted cell by endocytosis, is cleaved in the endoplasmic reticulum/Golgi and retrograde transported to the cytosol, ricin is transported along nerves in rats, ricin A-chain shows antifungal activity and inactivates fungal ribosomes, ricin is strongly immunogenic and acts as immunotoxin, overview, ricin causes disruption of human umbilical endothelial cell DNA before activation of caspase 3 [Stirpe 2004]
Natural substrates and products in Ricinus communis: the wild-type holotoxin ricin is lethal for the target cell, e.g. Verocells, due to inactivation of ribosomes and inhibition of protein synthesis [Marsden 2004b]; 28S rRNA + H2O -> 28S rRNA fragment + ? (depurination or 28S rRNA, removal of adenine from rRNA, inactivating ribosomal function in translation) [Bai 2009]; ricin A-chain can inactivate eukaryotic ribosomes, but exhibits no N-glycosidase activity on intact Escherichia coli ribosomes [Tan 2009]; RTA catalyzes adenosine depurination of 28S rRNA to inhibit protein synthesis and cause cell death [Ho 2009]; ricin inhibits translation by removal of a specific adenine from 28S RNA, all seven full-length ricin family members are active [Leshin 2010]; 28S rRNA + H2O -> apurinic 28S rRNA + adenine (depurination of a specific adenine in 28S rRNA) [Horrix 2011]
Substrates and products in Ricinus communis: rRNA + H2O -> ? (rat 28 S rRNA) [Xu 2000]; no effect on 23S rRNA in Escherichia coli ribosomes, N-glycosidic bond is cleaved in naked 23S rRNA, also acts on naked 16S rRNA, cleaves the N-glycosidic bond of adenine at position 1014 [Endo 1988a]; damages eukaryotic ribosomes by cleaving the N-glycosidic bond at A4324 of the 28 S rRNA [Endo 1988a]; rRNA + H2O -> ? (cleaves the N-glycosidic bond and removes adenine at A-4324 in 28 S rRNA when intact rat ribosomes are the substrate, cleaves the same N-glycosidic bond in naked 28 S rRNA) [Endo 1988a, Endo 1988b]; rRNA + H2O -> ? (with deproteinized Escherichia coli rRNA as substrate, ricin A-chain cleaves the N-glycosidic bond at A-2600 in 23S rRNA) [Endo 1988b]; rRNA + H2O -> ? (rat liver 28 S rRNA) [Endo 1988b]; rRNA + H2O -> ? [Peumans 2001, Wang 2006b, Mayerhofer 2009, Pruet 2011, Dai 2011]; does not act on prokaryotic ribosomes [Honjo 2002]; 28S rRNA + H2O -> ? (in ribosomes, generation of an R-fragment from 28S RNA, depurination of A4324) [Amukele 2004]; 5'-dG1dC2dG3dC4dG5A6dG7dA8dG9dC10dG11dC12-3' + H2O -> ? (GAGA stem-loop RNA-DNA hybrid substrate, analysis of activity with substrate derivative possessing variations in the tetraloop G5-A8, overview) [Amukele 2004]; 5'-dG1dC2dG3dC4dG5dA6dG7A8dG9dC10dG11dC12-3' + H2O -> ? (GAGA stem-loop RNA-DNA hybrid substrate, analysis of activity with substrate derivative possessing variations in the tetraloop G5-A8, overview) [Amukele 2004]; 5'-dG1dC2dG3dC4dG5dA6G7dA8dG9dC10dG11dC12-3' + H2O -> ? (GAGA stem-loop RNA-DNA hybrid substrate, analysis of activity with substrate derivative possessing variations in the tetraloop G5-A8, overview) [Amukele 2004]; 5'-dG1dC2dG3dC4G5dA6dG7dA8dG9dC10dG11dC12-3' + H2O -> ? (GAGA stem-loop RNA-DNA hybrid substrate, analysis of activity with substrate derivative possessing variations in the tetraloop G5-A8, overview) [Amukele 2004]; 5'-G1C2G3C4dG5A6dG7A8G9C10G11C12-3' + H2O -> ? (GAGA stem-loop RNA-DNA hybrid substrate, analysis of activity with substrate derivative possessing variations in the tetraloop G5-A8, overview) [Amukele 2004]; 5'-G1C2G3C4dG5A6G7A8G9C10G11C12-3' + H2O -> ? (GAGA stem-loop RNA-DNA hybrid substrate, analysis of activity with substrate derivative possessing variations in the tetraloop G5-A8, overview) [Amukele 2004]; 5'-G1C2G3C4dG5A6G7dA8G9C10G11C12-3' + H2O -> ? (GAGA stem-loop RNA-DNA hybrid substrate, analysis of activity with substrate derivative possessing variations in the tetraloop G5-A8, overview) [Amukele 2004]
Substrates and products in Ricinus communis: 5'-G1C2G3C4G5A6dG7A8G9C10G11C12-3' + H2O -> ? (GAGA stem-loop RNA-DNA hybrid substrate, analysis of activity with substrate derivative possessing variations in the tetraloop G5-A8, overview) [Amukele 2004]; 5'-G1C2G3C4G5A6G7A8G9C10G11C12-3' + H2O -> ? (GAGA stem-loop RNA substrate, analysis of activity with substrate derivative possessing variations in the tetraloop G5-A8, preferred substrates to DNA stem loop derivatives, overview) [Amukele 2004]; 5'-G1C2G3C4G5A6G7dA8G9C10G11C12-3' + H2O -> ? (GAGA stem-loop RNA-DNA hybrid substrate, analysis of activity with substrate derivative possessing variations in the tetraloop G5-A8, overview) [Amukele 2004]; 5'-G1C2G3C4G5A6G7mA8G9C10G11C12-3' + H2O -> ? (RNA-2'-methoxy nucleic acid hybrid stem-loop substrate) [Amukele 2004]; 5'-G1C2G3C4G5A6mG7A8G9C10G11C12-3' + H2O -> ? (RNA-2'-methoxy nucleic acid hybrid stem-loop substrate) [Amukele 2004]; 5'-G1C2G3C4G5dA6G7A8G9C10G11C12-3' + H2O -> ? (GAGA stem-loop RNA-DNA hybrid substrate, analysis of activity with substrate derivative possessing variations in the tetraloop G5-A8, overview) [Amukele 2004]; 5'-G1C2G3C4G5mA6G7A8G9C10G11C12-3' + H2O -> ? (RNA-2'-methoxy nucleic acid hybrid stem-loop substrate) [Amukele 2004]; 5'-G1C2G3C4mG5A6G7A8G9C10G11C12-3' + H2O -> ? (RNA-2'-methoxy nucleic acid hybrid stem-loop substrate) [Amukele 2004]; substrate specificity of catalytic ricin A-chain with RNA, DNA, and hybrid stem-loop structures [Amukele 2004]; reaction of catalytic ricin A-chain with RNA stem-loop structures [Roday 2004]; 28S rRNA + H2O -> ? (of eukaryotic ribosomes, generation of an R-fragment from 28S RNA, depurination of a single adenylate on a GAGA stem-loop region) [Amukele 2005]; ricin A-chain activity on stem-loop and unstructured DNA substrates, structural requirements for activity, stem and tetraloop structures are essential, overview [Amukele 2005]; 23S rRNA + H2O -> ? (substrate is from Escherichia coli ribosomes, the naked 23S rRNA is a good substrate, while the intact native ribosome ins no substrate) [Hartley 2004]; 28S rRNA + H2O -> ? (substrate is from rat liver ribosomes, depurination of A4324 of rat 28S rRNA, generation of an R-fragment from 28S RNA, the enzyme prefers the native ribosome to the naked 28S rRNA, the toxin recognizes the sarcin-ricin domain, structure overview) [Hartley 2004]; 28S rRNA within the native ribosome + H2O -> ? [Hartley 2004]; DNA + H2O -> ? (primarily DNA substrate, polynucleotide:adenosine glycosidase activity) [Hartley 2004]
Substrates and products in Ricinus communis: reduced ricin holotoxin shows no depurination activity with viral ribosomes from TMV, AMCV, or MS 2 [Hartley 2004]; naked 28S rRNA + H2O -> ? [Hartley 2004]; naked rRNA + H2O -> ? (primarily DNA substrate, polynucleotide:adenosine glycosidase activity) [Hartley 2004]; polyA + H2O -> ? (primarily DNA substrate, polynucleotide:adenosine glycosidase activity) [Hartley 2004]; 26S rRNA + H2O -> ? (depurination of ribosomes from yeast, product determination using aniline coupling) [Marsden 2004a]; binding of RTA to the GAGA tetraloop of rRNA, interaction analysis [Marsden 2004a]; ribosomes + H2O -> ? (substrate from yeast) [Marsden 2004b]; rRNA + H2O -> ? (product determination using aniline coupling) [Marsden 2004b]; GdAGA + H2O -> ? (substrate forms a hairpin structure, clevage in presence of N,N'-dimethylethylendiamine) [Keener 2006]; no substrate: GAGA, GdIGA, GdUGA [Keener 2006]; enzyme catalyzes the release of two adenine residues [Roday 2007]; cyclic dG-(N-benzyl-aza-deoxyribosyl)-dGdA + H2O -> ? [Sturm 2007]; cyclic dGdAdGdA + H2O -> ? [Sturm 2007]; cyclic GdAGA + H2O -> ? [Sturm 2007]; cyclic phosphorothioyl dGdAdGdA + H2O -> ? (ring closure via a phosphorothioate bond) [Sturm 2007]; dGdAdGdA + H2O -> ? [Sturm 2007]; dGdCdGdCdGdAdGdAdGdCdGdC + H2O -> ? [Sturm 2007]; GdAGA + H2O -> ? [Sturm 2007]; ricin A chain expressed in Saccharomyces cerevisiae inhibits activation of unfolded protein response by preventing HAC1 mRNA splicing. The inability to activate unfolded protein response contributes to ricin cytotoxicity [Parikh 2008]; ricin stimulates human monocyte/macrophage cell line 28SC to secrete interleukin IL-8. IL-8 induction can be blocked by brefeldin A. After ricin exposure, p38 mitogen activated protein kinase levels are elevated. Treatment of cells with p38 mitogen activated protein kinase inhibitor SB203580 suppresses ricin-mediated IL-8 release [Gonzalez 2006]; rRNA + H2O -> ? (source: rat liver ribosome, surface charge properties of enzyme correlate with the presence of the transport chain within the enzyme molecule) [Korennykh 2007]; 5'/biotin/AGCGGGAGAGdAAAUCUCCC + H2O -> 5'/biotin/AGCGGGAGAG + ? (RNA GdAAA substrate hybridized with ruthenylated oligodeoxynucleotide 50/Ru/TTTTTdAdCdCTdCTdCTdCdGdCTdC to give a electrochemiluminescence signal) [Keener 2008]; 5'/biotin/AGCGGGAGAGdAGAUCUCCC + H2O -> 5'/biotin/AGCGGGAGAG + ? (RNA GdAGA substrate hybridized with ruthenylated oligodeoxynucleotide 50/Ru/TTTTTdAdCdCTdCTdCTdCdGdCTdC to give a electrochemiluminescence signal) [Keener 2008]
Substrates and products in Ricinus communis: 5'/biotin/AGCGGGAGAGdUGAUCUCCC + H2O -> 5'/biotin/AGCGGGAGAG + ? (RNA GdUGA substrate hybridized with ruthenylated oligodeoxynucleotide 50/Ru/TTTTTdAdCdCTdCTdCTdCdGdCTdC to give a electrochemiluminescence signal to test for false positive signal) [Keener 2008]; GCGCGAGAGCGC + H2O -> GCGCGGAGCGC + ? (DNA substrate (100 pmol/microl) mimicking natural rRNA substrate, reaction buffer: 10 mM ammonium citrate with 1 mM ethylenediaminetetraacetic acid, pH 4, 37°C, 4 h) [Brinkworth 2009]; 14-mer rRNA with GAGA tetraloop + H2O -> 14-mer rRNA with GabGA + ? (substrate and product with specific DNA loop probe, fluorophore and quencher, 37°C, citrate buffer, pH 4.0, than neutralization to pH 7.6 and hybridization with DNA-probes) [Roday 2008]; substrate is 28S rRNA from RAW264.7 cells. RIPs remove a specific adenine from rRNA. Development of an assay method involving reverse transcriptase,evaluation, detailed overview [Melchior 2010]; A-14 2-dA stem-loop RNA/DNA hybrid + H2O -> ? [Sturm 2009a]; ricin toxin A-chain catalyzes the hydrolytic depurination of a single base from a GAGA tetraloop of eukaryotic ribosomal RNA to release a single adenine from the sarcin-ricin loop. It catalyzes depurination of 80S rabbit reticulocyte ribosomes and 60S yeast ribosomes by RTA, substrates are stem-loop substrate A-10 and A-14 2-dA stem-loop RNA/DNA hybrid, in general 6mer to 18mer stem-loop DNA and RNA 28S SRL mimic oligonucleotides. Development of a high-sensitive quantitative adenine detection method for enzyme activity measurement through coupling of RIP activity with adenine phosphoribosyl transferase, EC 2.4.2.7, and pyruvate orthophosphate dikinase, EC 2.7.9.1, in a colimetric assay, discontinous and continouos formats, optimization, overview. Deoxyadenosine at the depurination site, GdAGA, of RNA stem-loop oligonucleotides increases the catalytic efficiency by RTA a factor of about 4 [Sturm 2009a]; rabbit reticulocyte 80S rRNA + H2O -> ? [Sturm 2009a]; stem-loop substrate A-10 + H2O -> ? [Sturm 2009a]; yeast 60S rRNA + H2O -> ? [Sturm 2009a]; ricin-A-chain catalyzes the depurination of synthetic 32mer and 25mer oligoribonucleotides mimicking the sarcin/ricin domain of the Rattus norvegicus 28S rRNA and Escherichia coli 23S rRNA, comparative analysis, overview. Synthesis of synthetic 5'-FAM-fluorescence-labeled GAGA tetraloop oligoribonucleotide substrates, substrate recognition and binding, dynamics, overview [Tan 2009]; sarcin/ricin domains of Escherichia coli 23S rRNA + H2O -> ? [Tan 2009]

References:
[Xu 2000] Xu, Y.Z.; Liu, W.Y. Effects of the active aldehyde group generated by RNA N-glycosidase in the sarcin/ricin domain of rat 28S ribosomal RNA on peptide elongation (2000), Biol. Chem., 381, 113-119.
[Endo 1988a] Endo, Y.; Tsurugi, K. The RNA N-glycosidase activity of ricin A-chain. The characteristics of the enzymatic activity of ricin A-chain with ribosomes and with rRNA (1988), J. Biol. Chem., 263, 8735-8739.
[Endo 1988b] Endo, Y.; Tsurugi, K. The RNA N-glycosidase activity of ricin A-chain (1988), Nucleic Acids Symp. Ser., 19, 139-142.
[Peumans 2001] Peumans, W.J.; Hao, Q.; Van Damme, E.J. Ribosome-inactivating proteins from plants: more than RNA N-glycosidases? (2001), FASEB J., 15, 1493-1506.
[Zhang 2001] Zhang, A.H.; Tang, S.; Liu, W.y. Substrate-structure dependence of ribotoxins on cleaving RNA in C. camphora ribosome (2001), J. Nat. Toxins, 10, 119-125.
[Honjo 2002] Honjo, E.; Watanabe, K.; Tsukamoto, T. Real-time kinetic analyses of the interaction of ricin toxin A-chain with ribosomes prove a conformational change involved in complex formation (2002), J. Biochem., 131, 267-275.
[Wang 2006a] Wang, B.Z.; Zou, W.G.; Liu, W.Y.; Liu, X.Y. The lower cytotoxicity of cinnamomin (a type II RIP) is due to its B-chain (2006), Arch. Biochem. Biophys., 451, 91-96.
[Amukele 2004] Amukele, T.K.; Schramm, V.L. Ricin A-chain substrate specificity in RNA, DNA, and hybrid stem-loop structures (2004), Biochemistry, 43, 4913-4922.
[Roday 2004] Roday, S.; Amukele, T.; Evans, G.B.; Tyler, P.C.; Furneaux, R.H.; Schramm, V.L. Inhibition of ricin A-chain with pyrrolidine mimics of the oxacarbenium ion transition state (2004), Biochemistry, 43, 4923-4933.
[Amukele 2005] Amukele, T.K.; Roday, S.; Schramm, V.L. Ricin A-chain activity on stem-loop and unstructured DNA substrates (2005), Biochemistry, 44, 4416-4425.
[Yamasaki 2004] Yamasaki, C.; Nishikawa, K.; Zeng, X.T.; Katayama, Y.; Natori, Y.; Komatsu, N.; Oda, T. Induction of cytokines by toxins that have an identical RNA N-glycosidase activity: Shiga toxin, ricin, and modeccin (2004), Biochim. Biophys. Acta, 1671, 44-50.
[Hartley 2004] Hartley, M.R.; Lord, J.M. Cytotoxic ribosome-inactivating lectins from plants (2004), Biochim. Biophys. Acta, 1701, 1-14.
[Sestili 2005] Sestili, P.; Alfieri, R.; Carnicelli, D.; Martinelli, C.; Barbieri, L.; Stirpe, F.; Bonelli, M.; Petronini, P.G.; Brigotti, M. Shiga toxin 1 and ricin inhibit the repair of H2O2-induced DNA single strand breaks in cultured mammalian cells (2005), DNA Repair, 4, 271-277.
[Marsden 2004a] Marsden, C.J.; Fueloep, V.; Day, P.J.; Lord, J.M. The effect of mutations surrounding and within the active site on the catalytic activity of ricin A chain (2004), Eur. J. Biochem., 271, 153-162.
[Zhang 2005] Zhang, C.; Medina-Bolivar, F.; Buswell, S.; Cramer, C.L. Purification and stabilization of ricin B from tobacco hairy root culture medium by aqueous two-phase extraction (2005), J. Biotechnol., 117, 39-48.
[Wang 2006b] Wang, S.; Feng, J.; Guo, J.; Guo, L.; Li, Y.; Sun, Y.; Qin, W.; Hu, M.; Han, G.; Shen, B. A novel designed single domain antibody on 3-D-structure of ricin A chain remarkably blocked ricin-induced cytotoxicity (2006), Mol. Immunol., 43, 1912-1919.
[Stirpe 2004] Stirpe, F. Ribosome-inactivating proteins (2004), Toxicon, 44, 371-383.
[Marsden 2004b] Marsden, C.J.; Knight, S.; Smith, D.C.; Day, P.J.; Roberts, L.M.; Phillips, G.J.; Lord, J.M. Insertional mutagenesis of ricin A chain: a novel route to an anti-ricin vaccine (2004), Vaccine, 22, 2800-2805.
[Wang 2007a] Wang, H.B.; Xia, F.; Ge, J.; Yin, J.; Tan, L.S.; Zhang, P.D.; Zhong, J. Co-application of ricin A chain and a recombinant adenovirus expressing ricin B chain as a novel approach for cancer therapy (2007), Acta Pharmacol. Sin., 28, 657-662.
[Lubelli 2006] Lubelli, C.; Chatgilialoglu, A.; Bolognesi, A.; Strocchi, P.; Colombatti, M.; Stirpe, F. Detection of ricin and other ribosome-inactivating proteins by an immuno-polymerase chain reaction assay (2006), Anal. Biochem., 355, 102-109.
[Keener 2006] Keener, W.K.; Rivera, V.R.; Young, C.C.; Poli, M.A. An activity-dependent assay for ricin and related RNA N-glycosidases based on electrochemiluminescence (2006), Anal. Biochem., 357, 200-207.
[Haes 2006] Haes, A.J.; Giordano, B.C.; Collins, G.E. Aptamer-based detection and quantitative analysis of ricin using affinity probe capillary electrophoresis (2006), Anal. Chem., 78, 3758-3764.
[Mei 2006] Mei, Q.; Fredrickson, C.K.; Lian, W.; Jin, S.; Fan, Z.H. Ricin detection by biological signal amplification in a well-in-a-well device (2006), Anal. Chem., 78, 7659-7664.
[Becher 2007] Becher, F.; Duriez, E.; Volland, H.; Tabet, J.C.; Ezan, E. Detection of functional ricin by immunoaffinity and liquid chromatography-tandem mass spectrometry (2007), Anal. Chem., 79, 659-665.
[Liu 2006] Liu, Q.; Zhan, J.; Chen, X.; Zheng, S. Ricin A chain reaches the endoplasmic reticulum after endocytosis (2006), Biochem. Biophys. Res. Commun., 343, 857-863.
[Roday 2007] Roday, S.; Saen-oon, S.; Schramm, V.L. Vinyldeoxyadenosine in a sarcin-ricin RNA loop and its binding to ricin toxin A-chain (2007), Biochemistry, 46, 6169-6182.
[Hartley 2007] Hartley, P.G.; Alderton, M.R.; Dawson, R.M.; Wells, D. Ricin antitoxins based on lyotropic mesophases containing galactose amphiphiles (2007), Bioconjug. Chem., 18, 152-159.
[Ganguly 2006] Ganguly, D.; Mukhopadhyay, C. Binding diversity of the two binding sites of ricin B lectin (2006), Biopolymers, 83, 83-94.
[Ganguly 2007] Ganguly, D.; Mukhopadhyay, C. Extended binding site of ricin B lectin for oligosaccharide recognition (2007), Biopolymers, 86, 311-320.
[Olson 2008] Olson, M.A.; Yeh, I.C.; Lee, M.S. Coarse-grained lattice model simulations of sequence-structure fitness of a ribosome-inactivating protein (2008), Biopolymers, 89, 153-159.
[Anderson 2007] Anderson, G.P.; Matney, R.; Liu, J.L.; Hayhurst, A.; Goldman, E.R. Multiplexed fluid array screening of phage displayed anti-ricin single domain antibodies for rapid assessment of specificity (2007), Biotechniques, 43, 806-811.
[Wang 2007b] Wang, Y.; Guo, L.; Zhao, K.; Chen, J.; Feng, J.; Sun, Y.; Li, Y.; Shen, B. Novel chimeric anti-ricin antibody C4C13 with neutralizing activity against ricin toxicity (2007), Biotechnol. Lett., 29, 1811-1816.
[Carra 2007a] Carra, J.H.; McHugh, C.A.; Mulligan, S.; Machiesky, L.M.; Soares, A.S.; Millard, C.B. Fragment-based identification of determinants of conformational and spectroscopic change at the ricin active site (2007), BMC Struct. Biol., 7, 72.
[Jandhyala 2008] Jandhyala, D.M.; Ahluwalia, A.; Obrig, T.; Thorpe, C.M. ZAK: a MAP3Kinase that transduces Shiga toxin and ricin induced proinflammatory cytokine expression (2008), Cell. Microbiol., 10, 1468-1477.
[Tang 2006] Tang, J.; Xie, J.; Shao, N.; Yan, Y. The DNA aptamers that specifically recognize ricin toxin are selected by two in vitro selection methods (2006), Electrophoresis, 27, 1303-1311.
[Pratt 2007] Pratt, T.S.; Pincus, S.H.; Hale, M.L.; Moreira, A.L.; Roy, C.J.; Tchou-Wong, K.M. Oropharyngeal aspiration of ricin as a lung challenge model for evaluation of the therapeutic index of antibodies against ricin A-chain for post-exposure treatment (2007), Exp. Lung Res., 33, 459-481.
[Mantis 2006] Mantis, N.J.; McGuinness, C.R.; Sonuyi, O.; Edwards, G.; Farrant, S.A. Immunoglobulin A antibodies against ricin A and B subunits protect epithelial cells from ricin intoxication (2006), Infect. Immun., 74, 3455-3462.
[Li 2007] Li, X.P.; Baricevic, M.; Saidasan, H.; Tumer, N.E. Ribosome depurination is not sufficient for ricin-mediated cell death in Saccharomyces cerevisiae (2007), Infect. Immun., 75, 417-428.
[Rathore 2008] Rathore, S.S.; Ghosh, P.C. Effect of surface charge and density of distearylphosphatidylethanolamine-mPEG-2000 (DSPE-mPEG-2000) on the cytotoxicity of liposome-entrapped ricin: effect of lysosomotropic agents (2008), Int. J. Pharm., 350, 79-94.
[Bharadwaj 2006] Bharadwaj, S.; Rathore, S.S.; Ghosh, P.C. Enhancement of the cytotoxicity of liposomal ricin by the carboxylic ionophore monensin and the lysosomotropic amine NH4Cl in Chinese hamster ovary cells (2006), Int. J. Toxicol., 25, 349-359.
[Jackson 2006] Jackson, L.S.; Tolleson, W.H.; Chirtel, S.J. Thermal inactivation of ricin using infant formula as a food matrix (2006), J. Agric. Food Chem., 54, 7300-7304.
[Sturm 2007] Sturm, M.B.; Roday, S.; Schramm, V.L. Circular DNA and DNA/RNA hybrid molecules as scaffolds for ricin inhibitor design (2007), J. Am. Chem. Soc., 129, 5544-5550.
[Lindsey 2007] Lindsey, C.Y.; Richardson, J.D.; Brown, J.E.; Hale, M.L. Intralaboratory validation of cell-free translation assay for detecting ricin toxin biological activity (2007), J. AOAC Int., 90, 1316-1325.
[Dawson 2006] Dawson, R.M.; Alderton, M.R.; Wells, D.; Hartley, P.G. Monovalent and polyvalent carbohydrate inhibitors of ricin binding to a model of the cell-surface receptor (2006), J. Appl. Toxicol., 26, 247-252.
[Jolliffe 2006] Jolliffe, N.A.; Di Cola, A.; Marsden, C.J.; Lord, J.M.; Ceriotti, A.; Frigerio, L.; Roberts, L.M. The N-terminal ricin propeptide influences the fate of ricin A-chain in tobacco protoplasts (2006), J. Biol. Chem., 281, 23377-23385.
[Parikh 2008] Parikh, B.A.; Tortora, A.; Li, X.P.; Tumer, N.E. Ricin inhibits activation of the unfolded protein response by preventing splicing of the HAC1 mRNA (2008), J. Biol. Chem., 283, 6145-6153.
[Fulton 2007] Fulton, R.E.; Thompson, H.G. Fluorogenic hand-held immunoassay for the identification of ricin - rapid analyte measurement platform (2007), J. Immunoassay Immunochem., 28, 227-241.
[Mouser 2007] Mouser, P.; Filigenzi, M.S.; Puschner, B.; Johnson, V.; Miller, M.A.; Hooser, S.B. Fatal ricin toxicosis in a puppy confirmed by liquid chromatography/mass spectrometry when using ricinine as a marker (2007), J. Vet. Diagn. Invest., 19, 216-220.
[Slominska-Wojewodzka 2006] Slominska-Wojewodzka, M.; Gregers, T.F.; Waelchli, S.; Sandvig, K. EDEM is involved in retrotranslocation of ricin from the endoplasmic reticulum to the cytosol (2006), Mol. Biol. Cell, 17, 1664-1675.
[Gonzalez 2006] Gonzalez, T.V.; Farrant, S.A.; Mantis, N.J. Ricin induces IL-8 secretion from human monocyte/macrophages by activating the p38 MAP kinase pathway (2006), Mol. Immunol., 43, 1920-1923.
[Chakravartula 2008] Chakravartula, S.V.; Guttarla, N. Amino acids of ricin and its polypeptides (2008), Nat. Prod. Res., 22, 258-263.
[Gaigalas 2007] Gaigalas, A.K.; Cole, K.D.; Bykadi, S.; Wang, L.; DeRose, P. Photophysical properties of ricin (2007), Photochem. Photobiol., 83, 1149-1156.
[Vitetta 2006] Vitetta, E.S.; Smallshaw, J.E.; Coleman, E.; Jafri, H.; Foster, C.; Munford, R.; Schindler, J. A pilot clinical trial of a recombinant ricin vaccine in normal humans (2006), Proc. Natl. Acad. Sci. USA, 103, 2268-2273.
[Korennykh 2007] Korennykh, A.V.; Correll, C.C.; Piccirilli, J.A. Evidence for the importance of electrostatics in the function of two distinct families of ribosome inactivating toxins (2007), RNA, 13, 1391-1396.
[Sha 2008] Sha, O.; Kwong, W.H.; Pang Cho, E.Y.; Wai Yew, D.T.; Ng, T.B. Different neuronal toxicity of single-chain ribosome-inactivating proteins on the rat retina (2008), Toxicon, 51, 45-53.
[Grimmer 2006] Grimmer, S.; Spilsberg, B.; Hanada, K.; Sandvig, K. Depletion of sphingolipids facilitates endosome to Golgi transport of ricin (2006), Traffic, 7, 1243-1253.
[Utskarpen 2006] Utskarpen, A.; Slagsvold, H.H.; Iversen, T.G.; Waelchli, S.; Sandvig, K. Transport of ricin from endosomes to the Golgi apparatus is regulated by Rab6A and Rab6A (2006), Traffic, 7, 663-672.
[Carra 2007b] Carra, J.H.; Wannemacher, R.W.; Tammariello, R.F.; Lindsey, C.Y.; Dinterman, R.E.; Schokman, R.D.; Smith, L.A. Improved formulation of a recombinant ricin A-chain vaccine increases its stability and effective antigenicity (2007), Vaccine, 25, 4149-4158.
[Choi 2006] Choi, N.W.; Estes, M.K.; Langridge, W.H. Ricin toxin B subunit enhancement of rotavirus NSP4 immunogenicity in mice (2006), Viral Immunol., 19, 54-63.
[Li 2009a] Li, X.P.; Chiou, J.C.; Remacha, M.; Ballesta, J.P.; Tumer, N.E. A Two-Step Binding Model Proposed for the Electrostatic Interactions of Ricin A Chain with Ribosomes (2009), Biochemistry, 48, 3853-3863.
[Chiou 2008] Chiou, J.C.; Li, X.P.; Remacha, M.; Ballesta, J.P.; Tumer, N.E. The ribosomal stalk is required for ribosome binding, depurination of the rRNA and cytotoxicity of ricin A chain in Saccharomyces cerevisiae (2008), Mol. Microbiol., 70, 1441-1452.
[Keener 2008] Keener, W.; Rivera, V.R.; Cho, C.Y.; Hale, M.L.; Garber, E.A.E; Poli, M.A. Identifitcation of the RNA N-glycosidase activity of ricin in castor bean extracts by an electrochemiluminescence-based assay (2008), Anal. Biochem., 378, 87-89.
[Brinkworth 2009] Brinkworth, C.S.; Pigott, E.J.; Bourne, D.J. Detection of intact ricin in crude and purified extracts from castor beans using matrix-assisted laser desorption ionization mass spectrometry (2009), Anal. Chem., 81, 1529-1535.
[Bai 2009] Bai, Y.; Monzingo, A.F.; Robertus, J.D. The X-ray structure of ricin A chain with a novel inhibitor (2009), Arch. Biochem. Biophys., 483, 23-28.
[Roday 2008] Roday, S.; Sturm, M.B.; Blakaj, D.; Schramm, V.L. Detection of an abasic site in RNA with stem-loop DNA beacons: application to an activity assay for Ricin Toxin A-Chain (2008), J. Biochem. Biophys. Methods, 70, 945-953.
[Mayerhofer 2009] Mayerhofer, P.U.; Cook, J.P.; Wahlman, J.; Pinheiro, T.T.; Moore, K.A.; Lord, J.M.; Johnson, A.E.; Roberts, L.M. Ricin A chain insertion into endoplasmic reticulum membranes is triggered by a temperature increase to 37 {degrees}C (2009), J. Biol. Chem., 284, 10232-10242.
[Melchior 2010] Melchior, W.B.; Tolleson, W.H. A functional quantitative polymerase chain reaction assay for ricin, Shiga toxin, and related ribosome-inactivating proteins (2010), Anal. Biochem., 396, 204-211.
[Sturm 2009a] Sturm, M.B.; Schramm, V.L. Detecting ricin: sensitive luminescent assay for ricin A-chain ribosome depurination kinetics (2009), Anal. Chem., 81, 2847-2853.
[Tan 2009] Tan, Q.; Dong, D.; Yin, X.; Sun, J.; Ren, H.; Li, R. Comparative analysis of depurination catalyzed by ricin A-chain on synthetic 32mer and 25mer oligoribonucleotides mimicking the sarcin/ricin domain of the rat 28S rRNA and E. coli 23S rRNA (2009), J. Biotechnol., 139, 156-162.
[Ho 2009] Ho, M.C.; Sturm, M.B.; Almo, S.C.; Schramm, V.L. Transition state analogues in structures of ricin and saporin ribosome-inactivating proteins (2009), Proc. Natl. Acad. Sci. USA, 106, 20276-20281.
[Leshin 2010] Leshin, J.; Danielsen, M.; Credle, J.J.; Weeks, A.; O'Connell, K.P.; Dretchen, K. Characterization of ricin toxin family members from Ricinus communis (2010), Toxicon, 55, 658-661.
[Wahome 2010] Wahome, P.G.; Bai, Y.; Neal, L.M.; Robertus, J.D.; Mantis, N.J. Identification of small-molecule inhibitors of ricin and shiga toxin using a cell-based high-throughput screen (2010), Toxicon, 56, 313-323.
[Arfilli 2010] Arfilli, V.; Carnicelli, D.; Rocchi, L.; Ricci, F.; Pagliaro, P.; Tazzari, P.L.; Brigotti, M. Shiga toxin 1 and ricin A chain bind to human polymorphonuclear leucocytes through a common receptor (2010), Biochem. J., 432, 173-180.
[Horrix 2011] Horrix, C.; Raviv, Z.; Flescher, E.; Voss, C.; Berger, M. Plant ribosome-inactivating proteins type II induce the unfolded protein response in human cancer cells (2011), Cell. Mol. Life Sci., 68, 1269-1281.
[Giansanti 2010] Giansanti, F.; Di Leandro, L.; Koutris, I.; Cialfi, A.; Benedetti, E.; Laurenti, G.; Pitari, G.; Ippoliti, R. Ricin and saporin: Plant enzymes for the research and the clinics (2010), Curr. Chem. Biol., 4, 99-107.
[Pruet 2011] Pruet, J.M.; Jasheway, K.R.; Manzano, L.A.; Bai, Y.; Anslyn, E.V.; Robertus, J.D. 7-Substituted pterins provide a new direction for ricin A chain inhibitors (2011), Eur. J. Med. Chem., 46, 3608-3615.
[Dai 2011] Dai, J.; Zhao, L.; Yang, H.; Guo, H.; Fan, K.; Wang, H.; Qian, W.; Zhang, D.; Li, B.; Wang, H.; Guo, Y. Identification of a novel functional domain of ricin responsible for its potent toxicity (2011), J. Biol. Chem., 286, 12166-12171.
[Au 2014] Au, K.Y.; Wang, R.R.; Wong, Y.T.; Wong, K.B.; Zheng, Y.T.; Shaw, P.C. Engineering a switch-on peptide to ricin A chain for increasing its specificity towards HIV-infected cells (2014), Biochim. Biophys. Acta, 1840, 958-963.
[O'Hara 2013] O'Hara, J.M.; Brey, R.N.; Mantis, N.J. Comparative efficacy of two leading candidate ricin toxin a subunit vaccines in mice (2013), Clin. Vaccine Immunol., 20, 789-794.
[May 2012] May, K.L.; Li, X.P.; Martinez-Azorin, F.; Ballesta, J.P.; Grela, P.; Tchorzewski, M.; Tumer, N.E. The P1/P2 proteins of the human ribosomal stalk are required for ribosome binding and depurination by ricin in human cells (2012), FEBS J., 279, 3925-3936.
[Rasooly 2012] Rasooly, R.; He, X.; Friedman, M. Milk inhibits the biological activity of ricin (2012), J. Biol. Chem., 287, 27924-27929.
[Rudolph 2014] Rudolph, M.J.; Vance, D.J.; Cheung, J.; Franklin, M.C.; Burshteyn, F.; Cassidy, M.S.; Gary, E.N.; Herrera, C.; Shoemaker, C.B.; Mantis, N.J. Crystal structures of ricin toxins enzymatic subunit (RTA) in complex with neutralizing and non-neutralizing single-chain antibodies (2014), J. Mol. Biol., 426, 3057-3068.
[Schieltz 2015] Schieltz, D.M.; McWilliams, L.G.; Kuklenyik, Z.; Prezioso, S.M.; Carter, A.J.; Williamson, Y.M.; McGrath, S.C.; Morse, S.A.; Barr, J.R. Quantification of ricin, RCA and comparison of enzymatic activity in 18 Ricinus communis cultivars by isotope dilution mass spectrometry (2015), Toxicon, 95, 72-83.
[Barbier 2012] Barbier, J.; Bouclier, C.; Johannes, L.; Gillet, D. Inhibitors of the cellular trafficking of ricin (2012), Toxins, 4, 15-27.